Ligand: Plekho2
Organism: Mus musculus
Protein name: Pleckstrin homology domain-containing family O member 2

Receptors in cell-cell communication lists:
Pdgfrb (Platelet-derived growth factor receptor beta): listed by NicheNet v1